# UQCRC1
Organism: Homo sapiens
Identifier: P31930
Protein name: Cytochrome b-c1 complex subunit 1, mitochondrial

Regulation collected from pathway and interaction resources:
- Binding partners, no direction known: CYCS [HPRD, SPIKE; PMID 6251869, 16713569]; RTN4 [HPRD, SPIKE; PMID 12067236, 16189514]; TRIM63 [HINT, Lit-BM-17, SPIKE; PMID 15967462, 18157088]; UQCRC2 [HINT, HPRD, IntAct, SPIKE; PMID 11073949, 17353931, 28844695, 33961781, 17145710]

Intercellular roles and location: intracellular